SUMO1 (Homo sapiens): relations recorded in Comparative Toxicogenomics Database
Pathway Commons computed the links between genes from records about chemicals. Many just mean that two genes share a chemical or a treatment in the cited papers.

SUMO1 changes the state of PML [PMID 26060329].
SUMO1 controls expression of CASP2 [PMID 29242151]; CCND1 [PMID 29242151]; CYP26A1 [PMID 24819975]; EGR1 [PMID 24819975]; MYC [PMID 29242151]; POU5F1; PTGS2 [PMID 29242151]; PXN [PMID 24819975]; RARB [PMID 24819975]; TP53 [PMID 29242151].
SUMO1 has its expression controlled by PML [PMID 32240679]; RNF4 [PMID 32240679]; UBE2I [PMID 32240679].
SUMO1 has its state changed by ABCC1 [PMID 9834237, 12018890, 20943951, 23052202, 26060329]; AQP7 [PMID 11972053, 32406909]; AQP9 [PMID 9834237, 11972053, 15336539, 16968895, 19100828, 19341753 and 5 more]; AS3MT [PMID 28537708, 32406909]; BCL2 [PMID 19631782]; CSF3 [PMID 9834237, 20943951, 22940758, 26060329]; CTSL [PMID 23968587, 32406909]; GSTO1 [PMID 16930657, 32406909]; PNP [PMID 12928150, 19248796, 32406909]; SENP1 [PMID 11896061, 12192048, 14563852, 15487983, 16253240, 16738331 and 2 more]; SLC2A1 [PMID 9834237, 17064664, 20943951, 26060329]; SLCO1B1 [PMID 16479312, 32406909]; SUMO2 [PMID 26060329].
SUMO1 is affected by 17beta-estradiol [PMID 23019147]; Antimony trioxide [PMID 9834237]; Arsenic Trioxide [PMID 9834237, 10673743, 17530438, 20943951, 23770046, 26060329 and 2 more]; Benzo[ghi]perylene [PMID 35182551]; Bisphenol B [PMID 34186270]; CD437 [PMID 12958071]; N(alpha)-methyl-L-tryptophan [PMID 31054353]; N-acetyl-L-cysteine [PMID 33971260]; Resveratrol [PMID 19631782]; Thioctic Acid [PMID 24975507]; acetylsalicylic acid [PMID 11906190]; acrolein [PMID 32699268]; aflatoxin M1 [PMID 30928695]; all-trans-retinoic acid [PMID 9834237, 10673743, 17218384, 24819975]; alpha-pinene [PMID 32699268]; aristolochic acid A [PMID 33212167]; arsenite(3-) [PMID 32406909]; benzo[a]pyrene [PMID 15034205, 21632981, 27901495]; bisphenol A [PMID 34186270]; bortezomib [PMID 20977926]; cobalt atom [PMID 24497960]; cobalt dichloride [PMID 19376846]; daidzein [PMID 27424125]; daidzein 7-O-beta-D-glucoside [PMID 27424125]; dicrotophos [PMID 28302478].
SUMO1 is affected by dimethyl sulfoxide [PMID 24834073]; dimethylarsinous acid [PMID 29774349]; dipotassium bis[mu-tartrato(4-)]diantimonate(2-) trihydrate [PMID 9834237]; doxorubicin [PMID 29803840]; endosulfan [PMID 30426790]; ethyl methanesulfonate [PMID 23649840]; formaldehyde [PMID 23649840]; genistein [PMID 27424125]; genistein 7-O-beta-D-glucoside [PMID 27424125]; glycitein [PMID 27424125]; glycitin [PMID 27424125]; hinokiflavone [PMID 28884683]; methylarsonous acid [PMID 29774349]; nocodazole [PMID 21646468]; ozone [PMID 32699268]; paracetamol [PMID 33971260]; picoxystrobin [PMID 33512557]; progesterone [PMID 18070364]; quinomethionate [PMID 15387888]; rigosertib [PMID 21646468]; rotenone [PMID 33512557]; valproic acid [PMID 29154799]; volatile organic compound [PMID 32699268]; vorinostat [PMID 19631782].
SUMO1 is in a complex with G3BP1; PML; RANGAP1.